Organism: Plasmodium falciparum 3D7
Source: Malaria Parasite Metabolic Pathways (MPMP)

Roles in the map and the genes that fill them:
- PF3D7_0520900: S-adenosyl-L-homocysteine hydrolase adenosylhomocysteinase
- PF3D7_1446900: glutaminyl-peptide cyclotransferase, putative
- PF3D7_1416500: NADP-specific glutamate dehydrogenase
- PF3D7_0608800: ornithine aminotransferase
- PF3D7_0922200: S-adenosylmethionine synthetase
- PF3D7_1344800: aspartate carbamoyltransferase
- PF3D7_1129000
- PF3D7_1235600: serine hydroxymethyltransferase
- PF3D7_1403600: selenoprotein
- PF3D7_0303700: lipoamide acyltransferase component of branched-chain alpha-keto acid dehydrogenase complex
- PF3D7_1015900: enolase
- PF3D7_0306400: FAD-dependent glycerol-3-phosphate dehydrogenase, putative
- PF3D7_1444800: fructose-bisphosphate aldolase
- PF3D7_1436000: glucose-6-phosphate isomerase
- PF3D7_1462800: glyceraldehyde-3-phosphate dehydrogenase
- PF3D7_0922500: phosphoglycerate kinase
- PF3D7_0413500: phosphoglucomutase-2
- PF3D7_1439900: triosephosphate isomerase
- PF3D7_0626800: pyruvate kinase
- PF3D7_1037100: pyruvate kinase 2, pyrkii
- PF3D7_1324900: L-lactate dehydrogenase
- PF3D7_0604700: glyoxalase I-like protein gilp
- PF3D7_1325100: phosphoribosylpyrophosphate synthetase
- PF3D7_1238800: acyl-CoA synthetase
- PF3D7_0731600: acyl-CoA synthetase
- PF3D7_1200700
- PF3D7_0215300: acyl-CoA synthetase
- PF3D7_1444300: 1-acyl-sn-glycerol-3-phosphate acyltransferase, putative
- PF3D7_1471400: diacylglycerol kinase, putative
- PF3D7_1124600: ethanolamine kinase
- PF3D7_0628300: choline/ethanolaminephosphotransferase, putative
- PF3D7_1212500: glycerol-3-phosphate 1-O-acyltransferase
- PF3D7_0927900: phosphatidylserine decarboxylase
- PF3D7_1343000: phosphoethanolamine N-methyltransferase
- PF3D7_0511200
- PF3D7_1029600: adenosine deaminase
- PF3D7_1008900: adenylate kinase
- PF3D7_1012600: GMP synthase [glutamine-hydrolyzing]
- PF3D7_1012400: hypoxanthine-guanine phosphoribosyltransferase
- PF3D7_0920800: inosine-5'-monophosphate dehydrogenase
- PF3D7_0513300
- PF3D7_1437200: ribonucleoside-diphosphate reductase large subunit, putative
- PF3D7_1251300: thymidylate kinase
- PF3D7_0820700: 2-oxoglutarate dehydrogenase E1 component
- PF3D7_1342100: aconitate hydratase
- PF3D7_0609200: citrate synthase-like protein, putative
- PF3D7_1320800: dihydrolipoyllysine-residue succinyltransferase component of 2-oxoglutarate dehydrogenase complex
- PF3D7_1345700: isocitrate dehydrogenase [NADP], mitochondrial
- PF3D7_1108500: succinate--CoA ligase [ADP-forming] subunit alpha, putative
- PF3D7_1232200: dihydrolipoyl dehydrogenase, mitochondrial
- PF3D7_0729200: 1-cys peroxiredoxin
- PF3D7_0802200: 1-cys peroxiredoxin
- PF3D7_1212000: glutathione peroxidase-like thioredoxin peroxidase
- PF3D7_1345100: thioredoxin 2
- PF3D7_1438900: thioredoxin peroxidase 1
- PF3D7_0923800
- PF3D7_1352500: thioredoxin-related protein, putative
- PF3D7_0626100: oxidoreductase, short-chain dehydrogenase family, putative
- PF3D7_1405600: ribonucleoside-diphosphate reductase small chain, putative
- PF3D7_1124000: endoplasmic reticulum oxidoreductin, putative
- PF3D7_1360800: falcilysin
- PF3D7_1115400: cysteine proteinase falcipain 3
- PF3D7_1408100: plasmepsin III histo-aspartic protease
- PF3D7_1446200: M17 leucyl aminopeptidase
- PF3D7_1311800: M1-family alanyl aminopeptidase
- PF3D7_1407900: plasmepsin I
- PF3D7_1408000: plasmepsin II
- PF3D7_1407800: plasmepsin IV
- PF3D7_1337200: 1-deoxy-D-xylulose 5-phosphate synthase
- PF3D7_0504600: 2-oxoisovalerate dehydrogenase subunit beta, mitochondrial, putative
- PF3D7_0627500: protein DJ-1
- PF3D7_1312600: 2-oxoisovalerate dehydrogenase subunit alpha, mitochondrial, putative
- PF3D7_1452200: aminomethyltransferase, putative
- PF3D7_0810800: hydroxymethyldihydropterin pyrophosphokinase-dihydropteroate synthase
- PF3D7_1239600
- PF3D7_0621200: pyridoxine biosynthesis protein PDX1
- PF3D7_1235700: ATP synthase subunit beta, mitochondrial
- PF3D7_0727200: cysteine desulfurase ISCS
- PF3D7_0720400: ferrodoxin reductase-like protein
- PF3D7_0316700
- PF3D7_0417300
- PF3D7_0617000: mitochondrial import receptor subunit TOM40, putative
- PF3D7_1356200: mitochondrial import inner membrane translocase subunit TIM23, putative
- PF3D7_1202200: mitochondrial phosphate carrier protein, MPC
- PF3D7_0523100
- PF3D7_0915000
- PF3D7_0910800: cytosolic Fe-S cluster assembly factor NBP35, putative
- PF3D7_1439400: cytochrome b-c1 complex subunit Rieske, putative
- PF3D7_0318100
- PF3D7_0914200: phospholipid or glycerol acyltransferase, putative
- PF3D7_0305600
- PF3D7_1332600: DNA-(apurinic or apyrimidinic site) lyase 1
- PF3D7_0513600
- PF3D7_1304100: DNA ligase I
- PF3D7_0910900: DNA primase large subunit, putative
- PF3D7_1211700: DNA replication licensing factor MCM5, putative
- PF3D7_0705400: DNA replication licensing factor MCM7
- PF3D7_1361900: proliferating cell nuclear antigen 1
- PF3D7_1470600: RAP21
- PF3D7_0904800: replication protein A1, small fragment
- PF3D7_1106000: RuvB-like helicase 2
- PF3D7_1203700: nucleosome assembly protein
- PF3D7_1229500: T-complex protein 1 subunit gamma
- PF3D7_0604100
- PF3D7_0617800: histone H2A
- PF3D7_0617900: histone H3 variant
- PF3D7_1441400: FACT complex subunit SSRP1, putative
- PF3D7_0320800: ATP-dependent RNA helicase DDX6
- PF3D7_0917600: pre-mRNA-splicing factor ATP-dependent RNA helicase PRP43, putative
- PF3D7_1426100: transcription factor btf3, putative
- PF3D7_0923000: DNA-directed RNA polymerase II subunit RPB3
- PF3D7_1028400
- PF3D7_1224300: polyadenylate-binding protein 1, putative
- PF3D7_0308600: pre-mRNA-processing factor 19, putative
- PF3D7_1417500: H/ACA ribonucleoprotein complex subunit 4, putative
- PF3D7_1005500: regulator of nonsense transcripts 1, putative
- PF3D7_1006800: G-strand-binding protein 2
- PF3D7_1310700: PhIL1-interacting protein PhIP
- PF3D7_1119800: alternative splicing factor ASF-1, putative
- PF3D7_0218500: small nuclear ribonucleoprotein Sm D2, putative
- PF3D7_0924700: splicing factor 3A subunit 3, putative
- PF3D7_1468700
- PF3D7_0317600: 40S ribosomal protein S11, putative
- PF3D7_1317800: 40S ribosomal protein S19
- PF3D7_0306900: 40S ribosomal protein S23, putative
- PF3D7_1308300: 40S ribosomal protein S27
- PF3D7_1105400: 40S ribosomal protein S4, putative
- PF3D7_0721600: 40S ribosomal protein S5, putative
- PF3D7_1302800: 40S ribosomal protein S7, putative
- PF3D7_1408600: 40S ribosomal protein S8e, putative
- PF3D7_0309600: 60S acidic ribosomal protein P2
- PF3D7_0719600
- PF3D7_0517000: 60S ribosomal protein L12, putative
- PF3D7_1331800: 60S ribosomal protein L23, putative
- PF3D7_1460700: 60S ribosomal protein L27
- PF3D7_1027800: 60S ribosomal protein L3
- PF3D7_1019400
- PF3D7_1142600: 60S ribosomal protein L35ae, putative
- PF3D7_1424100: 60S ribosomal protein L5, putative
- PF3D7_1323100: 60S ribosomal protein L6, putative
- PF3D7_1338200: 60s ribosomal protein l6, putative
- PF3D7_1130200: 60S ribosomal protein P0
- PF3D7_1367600: ribosome biogenesis protein MRT4, putative
- PF3D7_1318800: translocation protein SEC63
- PF3D7_1338300: elongation factor 1-gamma, putative
- PF3D7_1451100: elongation factor 2
- PF3D7_1357000: elongation factor 1-alpha
- PF3D7_1204300: eukaryotic translation initiation factor 5A
- PF3D7_1410600: eukaryotic translation initiation factor 2 subunit gamma, putative
- PF3D7_0716800: eukaryotic translation initiation factor 3 subunit I, putative
- PF3D7_1007900: eukaryotic translation initiation factor 3 subunit d, putative
- PF3D7_1407100: rRNA 2'-O-methyltransferase fibrillarin, putative
- PF3D7_0211800
- PF3D7_1349200: glutamate--tRNA ligase, putative
- PF3D7_0807900: tyrosine--tRNA ligase
- PF3D7_1126000: threonine--tRNA ligase
- PF3D7_1442300: tRNA import protein tRIP
- PF3D7_0407200
- PF3D7_1346100: protein transport protein SEC61 subunit alpha
- PF3D7_1438100: secretory complex protein 62
- PF3D7_1331300: signal peptidase complex catalytic subunit SEC11
- PF3D7_0320700: signal peptidase complex subunit SPC2, putative
- PF3D7_1457000: signal peptide peptidase
- PF3D7_1246800: signal recognition particle receptor subunit beta, putative
- PF3D7_0828500: translation initiation factor eIF-2B subunit alpha, putative
- PF3D7_0608700: T-complex protein 1 subunit zeta
- PF3D7_1232100: 60 kDa chaperonin
- PF3D7_1333000: 20 kDa chaperonin
- PF3D7_0629200: DnaJ protein, putative
- PF3D7_0409400: chaperone protein dnaj; heat shock protein 40
- PF3D7_0823800: DnaJ protein, putative
- PF3D7_1136800: DnaJ protein, putative
- PF3D7_1143200: DnaJ protein, putative
- PF3D7_1413900: DnaJ protein, putative
- PF3D7_0102200: ring-infected erythrocyte surface antigen
- PF3D7_0523400: DnaJ protein, putative
- PF3D7_0919100: DnaJ protein, putative
- PF3D7_1222300: endoplasmin, putative
- PF3D7_0213100: protein SIS1
- PF3D7_1015600: heat shock protein 60
- PF3D7_0818900: PfHsp70-1
- PF3D7_0917900: PfHsp70-2
- PF3D7_1344200: PfHsp70-y
- PF3D7_0708400: heat shock protein 90
- PF3D7_1118200
- PF3D7_1108700: heat shock protein 40, type ii
- PF3D7_1211400
- PF3D7_1134000: PfHsp70-3
- PF3D7_0708800
- PF3D7_1437900: HSP40, subfamily A
- PF3D7_1115600: peptidyl-prolyl cis-trans isomerase
- PF3D7_0322000: peptidyl-prolyl cis-trans isomerase
- PF3D7_1201100: RESA-like protein with PHIST and DnaJ domains; MEC domain-containing protein
- PF3D7_1149200: ring-infected erythrocyte surface antigen
- PF3D7_0508800
- PF3D7_1132200: T-complex protein 1 subunit alpha
- PF3D7_0308200: T-complex protein 1 subunit eta
- PF3D7_0818200: 14-3-3 protein
- PF3D7_0303400: palmitoyltransferase
- PF3D7_0316900: E3 ubiquitin-protein ligase, putative
- PF3D7_0217500: Calcium-dependent protein kinases; CDPK1
- PF3D7_1362400: calpain
- PF3D7_1342400
- PF3D7_0711000: AAA family ATPase, CDC48 subfamily
- PF3D7_0619400: cell division cycle protein 48 homologue, putative
- PF3D7_1239700: ATP-dependent zinc metalloprotease FTSH 1
- PF3D7_1458000: cysteine proteinase falcipain 1
- PF3D7_0612200: leucine-rich repeat protein
- PF3D7_1412800: peptide N-myristoyltransferase glycylpeptide N-tetradecanoyltransferase
- PF3D7_1454400: aminopeptidase P
- PF3D7_1323500
- PF3D7_0205900: 26S proteasome regulatory subunit RPN1, putative
- PF3D7_0317000: proteasome subunit alpha type-3, putative
- PF3D7_1328100: proteasome subunit beta type-7, putative
- PF3D7_1353900: proteasome subunit alpha type-7, putative
- PF3D7_1353800: proteasome subunit alpha type-4, putative
- PF3D7_0827900: protein disulfide isomerase
- PF3D7_1134100: protein disulfide isomerase, putative
- PF3D7_1309200
- PF3D7_0810300: protein phosphatase PPM5, putative
- PF3D7_1127000: protein phosphatase, putative
- PF3D7_1113100: protein tyrosine phosphatase
- PF3D7_0424500: serine/threonine protein kinase, FIKK family
- PF3D7_0102600
- PF3D7_1245300: NEDD8-conjugating enzyme UBC12, putative
- PF3D7_1225800: ubiquitin-activating enzyme E1
- PF3D7_1019900: autophagy-related protein 8
- PF3D7_0714300: palmitoyltransferase, putative
- PF3D7_1321400: palmitoyltransferase, putative
- PF3D7_1020900: ADP-ribosylation factor 1
- PF3D7_1314500: transmembrane emp24 domain-containing protein, putative
- PF3D7_1033200
- PF3D7_0532100
- PF3D7_1471100: exported protein 2
- PF3D7_0607400: G-protein associated signal transduction protein, putative
- PF3D7_1117700: GTP-binding nuclear protein RAN/TC4
- PF3D7_0202000
- PF3D7_1229400: macrophage migration inhibitory factor
- PF3D7_0500800
- PF3D7_1370300
- PF3D7_1353200: membrane associated histidine-rich protein 2
- PF3D7_0713100: Pfmc-2TM Maurer's cleft two transmembrane protein
- PF3D7_1101700: Pfmc-2TM Maurer's cleft two transmembrane protein
- PF3D7_0601200: Pfmc-2TM Maurer's cleft two transmembrane protein
- PF3D7_1310600: ras-related protein Rab-5B secretory complex protein 61 alpha
- PF3D7_0106800
- PF3D7_1320600: ras-related protein Rab-11A
- PF3D7_0807300: ras-related protein Rab-18
- PF3D7_1107400: DNA repair protein RAD51
- PF3D7_1324700: SNARE protein, putative
- PF3D7_1452500: syntaxin-6, putative
- PF3D7_1104100: syntaxin, Qa-SNARE family
- PF3D7_1333300: transmembrane emp24 domain-containing protein, putative
- PF3D7_0719500: LEM3/CDC50 family protein, putative
- PF3D7_1137400: UVB-resistance protein UVR8 homologue
- PF3D7_0816200
- PF3D7_1439800: vesicle-associated membrane protein, putative
- PF3D7_1451800: sortilin
- PF3D7_0501200
- PF3D7_0221200: Plasmodium exported protein (hyp15), unknown function
- PF3D7_1478600: EMP1-trafficking protein
- PF3D7_0425100: Plasmodium exported protein (hyp6), unknown function
- PF3D7_0113900: Plasmodium exported protein (hyp8)
- PF3D7_0402000: Plasmodium exported protein (PHISTa), unknown function
- PF3D7_0532300: Plasmodium exported protein (PHISTb), unknown function
- PF3D7_1148700: Plasmodium exported protein (PHISTc), unknown function gametocyte exported protein 12
- PF3D7_0936800: Plasmodium exported protein (PHISTc), unknown function
- PF3D7_0702500: Plasmodium exported protein, unknown function
- PF3D7_1102600: gametocyte exported protein 14 Plasmodium exported protein, unknown function
- PF3D7_1401200: Plasmodium exported protein, unknown function
- PF3D7_1477300: Plasmodium exported protein (PHIST), unknown function
- PF3D7_0112900
- PF3D7_0202200: EMP1-trafficking protein
- PF3D7_0220200
- PF3D7_0501000: Plasmodium exported protein, unknown function
- PF3D7_0901800
- PF3D7_0831600: cytoadherence linked asexual protein 8
- PF3D7_0220800
- PF3D7_0302500
- PF3D7_0935800: cytoadherence linked asexual protein 9
- PF3D7_0800200: erythrocyte membrane protein 1, PfEMP1
- PF3D7_0700300
- PF3D7_0115600
- PF3D7_0223100: PIR protein rifin
- PF3D7_0300900
- PF3D7_0632100: rifin
- PF3D7_0937500: rifin PIR protein
- PF3D7_0617600: PIR protein stevor
- PF3D7_0508000: 6-cysteine protein
- PF3D7_0612700: 6-cysteine protein p12
- PF3D7_0503400: actin-depolymerizing factor 1
- PF3D7_0419700
- PF3D7_0405900: apical sushi protein
- PF3D7_1364100: 6-cysteine protein p92
- PF3D7_1434500
- PF3D7_1222700: glideosome-associated protein 45
- PF3D7_1016300: glycophorin binding protein
- PF3D7_0929400: high molecular weight rhoptry protein 2
- PF3D7_1003600: inner membrane complex protein 1c, putative
- PF3D7_0304100
- PF3D7_0525800
- PF3D7_0930300: merozoite surface protein 1
- PF3D7_1335100: merozoite surface protein 7
- PF3D7_0620400: merozoite surface protein 10
- PF3D7_1116000
- PF3D7_1246400
- PF3D7_0613900
- PF3D7_0506900: rhomboid protease ROM4
- PF3D7_0905400
- PF3D7_1452000: rhoptry neck protein 2
- PF3D7_1252100: rhoptry neck protein 3
- PF3D7_1410400: rhoptry-associated protein 1
- PF3D7_0501600
- PF3D7_0501500
- PF3D7_0707300: rhoptry-associated membrane antigen
- PF3D7_0207600: serine repeat antigen 5
- PF3D7_0207500: serine repeat antigen 6
- PF3D7_1420700: surface protein P113
- PF3D7_1008700: tubulin beta chain
- PF3D7_0319700
- PF3D7_1037300: ADP, ATP carrier protein 1, aac1
- PF3D7_1219600: phospholipid-transporting ATPase 2
- PF3D7_1132800: aquaglyceroporin
- PF3D7_0418500: trafficking protein particle complex subunit 3, putative
- PF3D7_0709000: chloroquine resistance transporter
- PF3D7_1439000: copper transporter, CTR1
- PF3D7_1421900: copper transporter, putative, CTR2
- PF3D7_0904900: copper-transporting ATPase
- PF3D7_1116500: folate transporter 2 FT2
- PF3D7_0316600
- PF3D7_0204700: Sugar transporter
- PF3D7_1471200: inorganic anion exchanger, inorganic anion antiporter, SulP
- PF3D7_0107500: Niemann-Pick type c1-related protein
- PF3D7_0515700: glideosome-associated protein 40, putative
- PF3D7_0523000
- PF3D7_1447900: multidrug resistance protein 2, MDR2
- PF3D7_1211900: non-SERCA-type Ca2+ -transporting P-ATPase, ATP4
- PF3D7_1347200: nucleoside transporter 1, NT1
- PF3D7_0824400: nucleoside transporter 2, NT2
- PF3D7_0103200
- PF3D7_0614300: major facilitator superfamily-related transporter, MFR1
- PF3D7_0823900: dicarboxylate/tricarboxylate carrier, DTC
- PF3D7_1022700: phospholipid scramblase, plscr
- PF3D7_1223400: phospholipid-transporting ATPase, putative
- PF3D7_1129900: apicomplexan amino acid transporter apiat4
- PF3D7_0104800: apicomplexan amino acid transporter apiat8, putative
- PF3D7_0914700: apicomplexan amino acid transporter apiat2, putative
- PF3D7_0508300
- PF3D7_0406100: V-type proton ATPase subunit B
- PF3D7_0934500: V-type proton ATPase subunit E, putative
- PF3D7_0806800: v-type proton atpase subunit a, putative
- PF3D7_1354400
- PF3D7_1456800: V-type H(+)-translocating pyrophosphatase, putative, VP1
- PF3D7_1235200: V-type K+-independent H+-translocating inorganic pyrophosphatase, VP2
- PF3D7_0609100
- PF3D7_1135900: 3-oxo-5-alpha-steroid 4-dehydrogenase, putative
- PF3D7_1440500: allantoicase, putative
- PF3D7_0820500: protein transport protein YIF1, putative
- PF3D7_1137300: Clptm1 domain-containing protein, putative
- PF3D7_1455400: hemolysin III
- PF3D7_0613300: rhoptry protein ROP14
- PF3D7_1343700: kelch protein K13
- PF3D7_0612800
- PF3D7_0704600: HECT-type E3 ubiquitin ligase UT
- PF3D7_0805200: IMC-associated apicomplexan protein, putative gamete release protein, putative

Pathway name: Total palmitome of Plasmodium falciparum

Category: Biochemistry > Post-translational - Other protein modifications
